Curated chemical-gene interactions, Comparative Toxicogenomics Database (part 21 of 21)
Organism: Homo sapiens

- [[sodium arsenite results in increased abundance of Arsenic] co-treated with [manganese chloride results in increased abundance of the compound]] results in increased expression of ZNF584 mRNA (PMID 39836092)
- [manganese chloride results in increased abundance of the compound] which results in increased expression of ZNF594 mRNA (PMID 39836092)
- [[sodium arsenite results in increased abundance of Arsenic] co-treated with [manganese chloride results in increased abundance of the compound]] results in increased expression of ZNF594 mRNA (PMID 39836092)
- [manganese chloride results in increased abundance of the compound] which results in increased expression of ZNF595 mRNA (PMID 39836092)
- [manganese chloride results in increased abundance of the compound] which results in decreased expression of ZNF609 mRNA (PMID 39836092)
- [[sodium arsenite results in increased abundance of Arsenic] co-treated with [manganese chloride results in increased abundance of the compound]] results in increased expression of ZNF614 mRNA (PMID 39836092)
- [manganese chloride results in increased abundance of the compound] which results in increased expression of ZNF624 mRNA (PMID 39836092)
- [[sodium arsenite results in increased abundance of Arsenic] co-treated with [manganese chloride results in increased abundance of the compound]] results in increased expression of ZNF626 mRNA (PMID 39836092)
- [manganese chloride results in increased abundance of the compound] which results in increased expression of ZNF638 mRNA (PMID 39836092)
- [[sodium arsenite results in increased abundance of Arsenic] co-treated with [manganese chloride results in increased abundance of the compound]] results in increased expression of ZNF649 mRNA (PMID 39836092)
- [manganese chloride results in increased abundance of the compound] which results in increased expression of ZNF655 mRNA (PMID 39836092)
- [manganese chloride results in increased abundance of the compound] which results in increased expression of ZNF664 mRNA (PMID 39836092)
- [manganese chloride results in increased abundance of the compound] which results in increased expression of ZNF669 mRNA (PMID 39836092)
- [[sodium arsenite results in increased abundance of Arsenic] co-treated with [manganese chloride results in increased abundance of the compound]] results in increased expression of ZNF669 mRNA (PMID 39836092)
- [[sodium arsenite results in increased abundance of Arsenic] co-treated with [manganese chloride results in increased abundance of the compound]] results in increased expression of ZNF672 mRNA (PMID 39836092)
- [manganese chloride results in increased abundance of the compound] which results in increased expression of ZNF674 mRNA (PMID 39836092)
- [manganese chloride results in increased abundance of the compound] which results in increased expression of ZNF680 mRNA (PMID 39836092)
- [manganese chloride results in increased abundance of the compound] which results in increased expression of ZNF687 mRNA (PMID 39836092)
- [[sodium arsenite results in increased abundance of Arsenic] co-treated with [manganese chloride results in increased abundance of the compound]] results in decreased expression of ZNF69 mRNA (PMID 39836092)
- [[sodium arsenite results in increased abundance of Arsenic] co-treated with [manganese chloride results in increased abundance of the compound]] results in increased expression of ZNF699 mRNA (PMID 39836092)
- [manganese chloride results in increased abundance of the compound] which results in increased expression of ZNF707 mRNA (PMID 39836092)
- [[sodium arsenite results in increased abundance of Arsenic] co-treated with [manganese chloride results in increased abundance of the compound]] results in increased expression of ZNF728 mRNA (PMID 39836092)
- [[sodium arsenite results in increased abundance of Arsenic] co-treated with [manganese chloride results in increased abundance of the compound]] results in increased expression of ZNF746 mRNA (PMID 39836092)
- [[sodium arsenite results in increased abundance of Arsenic] co-treated with [manganese chloride results in increased abundance of the compound]] results in decreased expression of ZNF764 mRNA (PMID 39836092)
- [[sodium arsenite results in increased abundance of Arsenic] co-treated with [manganese chloride results in increased abundance of the compound]] results in increased expression of ZNF778 mRNA (PMID 39836092)
- [manganese chloride results in increased abundance of the compound] which results in increased expression of ZNF780A mRNA (PMID 39836092)
- [manganese chloride results in increased abundance of the compound] which results in increased expression of ZNF789 mRNA (PMID 39836092)
- [[sodium arsenite results in increased abundance of Arsenic] co-treated with [manganese chloride results in increased abundance of the compound]] results in decreased expression of ZNF79 mRNA (PMID 39836092)
- [manganese chloride results in increased abundance of the compound] which results in increased expression of ZNF790 mRNA (PMID 39836092)
- [[sodium arsenite results in increased abundance of Arsenic] co-treated with [manganese chloride results in increased abundance of the compound]] results in increased expression of ZNF790 mRNA (PMID 39836092)
- [manganese chloride results in increased abundance of the compound] which results in increased expression of ZNF8 mRNA (PMID 39836092)
- [[sodium arsenite results in increased abundance of Arsenic] co-treated with [manganese chloride results in increased abundance of the compound]] results in increased expression of ZNF8 mRNA (PMID 39836092)
- [manganese chloride results in increased abundance of the compound] which results in increased expression of ZNF805 mRNA (PMID 39836092)
- [[sodium arsenite results in increased abundance of Arsenic] co-treated with [manganese chloride results in increased abundance of the compound]] results in increased expression of ZNF805 mRNA (PMID 39836092)
- [manganese chloride results in increased abundance of the compound] which results in increased expression of ZNF823 mRNA (PMID 39836092)
- [[sodium arsenite results in increased abundance of Arsenic] co-treated with [manganese chloride results in increased abundance of the compound]] results in increased expression of ZNF823 mRNA (PMID 39836092)
- [manganese chloride results in increased abundance of the compound] which results in increased expression of ZNF830 mRNA (PMID 39836092)
- [[sodium arsenite results in increased abundance of Arsenic] co-treated with [manganese chloride results in increased abundance of the compound]] results in increased expression of ZNF830 mRNA (PMID 39836092)
- [manganese chloride results in increased abundance of the compound] which results in increased expression of ZNF84 mRNA (PMID 39836092)
- [manganese chloride results in increased abundance of the compound] which results in increased expression of ZNF844 mRNA (PMID 39836092)
- [[sodium arsenite results in increased abundance of Arsenic] co-treated with [manganese chloride results in increased abundance of the compound]] results in increased expression of ZNF844 mRNA (PMID 39836092)
- [manganese chloride results in increased abundance of the compound] which results in increased expression of ZNF85 mRNA (PMID 39836092)
- [[sodium arsenite results in increased abundance of Arsenic] co-treated with [manganese chloride results in increased abundance of the compound]] results in increased expression of ZNF85 mRNA (PMID 39836092)
- [manganese chloride results in increased abundance of the compound] which results in increased expression of ZNF852 mRNA (PMID 39836092)
- [[sodium arsenite results in increased abundance of Arsenic] co-treated with [manganese chloride results in increased abundance of the compound]] results in increased expression of ZNF852 mRNA (PMID 39836092)
- [manganese chloride results in increased abundance of the compound] which results in increased expression of ZNF92 mRNA (PMID 39836092)
- [manganese chloride results in increased abundance of the compound] which results in increased expression of ZNHIT6 mRNA (PMID 39836092)
- [[sodium arsenite results in increased abundance of Arsenic] co-treated with [manganese chloride results in increased abundance of the compound]] results in increased expression of ZNHIT6 mRNA (PMID 39836092)
- [[sodium arsenite results in increased abundance of Arsenic] co-treated with [manganese chloride results in increased abundance of the compound]] results in decreased expression of ZNRF1 mRNA (PMID 39836092)
- [[sodium arsenite results in increased abundance of Arsenic] co-treated with [manganese chloride results in increased abundance of the compound]] results in decreased expression of ZNRF2 mRNA (PMID 39836092)
- [manganese chloride results in increased abundance of the compound] which results in increased expression of ZNRF3 mRNA (PMID 39836092)
- [[sodium arsenite results in increased abundance of Arsenic] co-treated with [manganese chloride results in increased abundance of the compound]] results in increased expression of ZNRF3 mRNA (PMID 39836092)
- [manganese chloride results in increased abundance of the compound] which results in increased expression of ZRANB2 mRNA (PMID 39836092)
- [[sodium arsenite results in increased abundance of Arsenic] co-treated with [manganese chloride results in increased abundance of the compound]] results in increased expression of ZRANB2 mRNA (PMID 39836092)
- [manganese chloride results in increased abundance of the compound] which results in increased expression of ZSCAN21 mRNA (PMID 39836092)
- [manganese chloride results in increased abundance of the compound] which results in increased expression of ZSCAN25 mRNA (PMID 39836092)
- [[sodium arsenite results in increased abundance of Arsenic] co-treated with [manganese chloride results in increased abundance of the compound]] results in increased expression of ZSCAN29 mRNA (PMID 39836092)
- [[sodium arsenite results in increased abundance of Arsenic] co-treated with [manganese chloride results in increased abundance of the compound]] results in decreased expression of ZSWIM8 mRNA (PMID 39836092)
- [[sodium arsenite results in increased abundance of Arsenic] co-treated with [manganese chloride results in increased abundance of the compound]] results in increased expression of ZUP1 mRNA (PMID 39836092)
- [manganese chloride results in increased abundance of the compound] which results in decreased expression of ZZEF1 mRNA (PMID 39836092)
- [[sodium arsenite results in increased abundance of Arsenic] co-treated with [manganese chloride results in increased abundance of the compound]] results in decreased expression of ZZEF1 mRNA (PMID 39836092)

Effects on cell and tissue processes:
- the compound inhibits the reaction [Guanylyl Imidodiphosphate results in increased activation of adenylate cyclase activity], in Thyroid Gland, Subcellular Fractions, Cell Membrane (PMID 2986305)
- the compound inhibits the reaction [TSHB protein results in increased activation of adenylate cyclase activity], in Thyroid Gland, Subcellular Fractions, Cell Membrane (PMID 2986305)
- the compound results in increased activation of adenylate cyclase activity, in Thyroid Gland, Subcellular Fractions, Cell Membrane (PMID 2986305)
- SNCA protein inhibits the reaction [the compound results in increased activation of cysteine-type endopeptidase activity involved in apoptotic process by cytochrome c], in Mesencephalon, Dopaminergic Neurons, Cell Line (PMID 25416158)
- [Lead co-treated with Cadmium co-treated with Mercury co-treated with Copper co-treated with Zinc co-treated with the compound co-treated with Chromium co-treated with Nickel] results in increased apoptotic process, in Hepatocytes, Cell Line (PMID 29115570)
- Luteolin inhibits the reaction [[Lead co-treated with Cadmium co-treated with Mercury co-treated with Copper co-treated with Zinc co-treated with the compound co-treated with Chromium co-treated with Nickel] results in increased apoptotic process], in Hepatocytes, Cell Line (PMID 29115570)
- [manganese chloride results in increased abundance of the compound] inhibits the reaction [Calcimycin results in increased apoptotic process], in Bronchi, Epithelial Cells, Cell Line (PMID 26419736)
- [manganese chloride results in increased abundance of the compound] which results in increased apoptotic process, in Bronchi, Epithelial Cells, Cell Line, Transformed (PMID 38503349)
- the compound promotes the reaction [3-Hydroxyanthranilic Acid results in increased apoptotic process], in U937 Cells (PMID 10721100, 11392499)
- MIR221 inhibits the reaction [[manganese chloride results in increased abundance of the compound] which results in increased apoptotic process], in Bronchi, Epithelial Cells, Cell Line, Transformed (PMID 38503349)
- NTF3 protein inhibits the reaction [[manganese chloride results in increased abundance of the compound] which results in increased apoptotic process], in Cerebral Cortex, Neurons, Cells, Cultured (PMID 31676349)
- the compound affects behavior, in Brain (PMID 26209874, 33154986)
- [Copper co-treated with Mercury co-treated with the compound] affects the reaction [Thrombin results in increased blood coagulation, fibrin clot formation], in Blood Platelets (PMID 30537864)
- [manganese chloride results in increased abundance of the compound] affects the reaction [Thrombin results in increased blood coagulation, fibrin clot formation], in Blood Platelets (PMID 30537864)
- [the compound co-treated with Copper] affects the reaction [Thrombin results in increased blood coagulation, fibrin clot formation], in Blood Platelets (PMID 30537864)
- [Mercury co-treated with the compound] affects the reaction [Thrombin results in increased blood coagulation, fibrin clot formation], in Blood Platelets (PMID 30537864)
- the compound affects the reaction [[Dopamine co-treated with SLC6A3 protein] results in increased cell death], in HEK293 Cells (PMID 23313730)
- [manganese chloride results in increased abundance of the compound] which results in increased cell death, in Neurons, Cell Line, Tumor (PMID 32659473)
- the compound results in increased cell death, in HEK293 Cells (PMID 23313730)
- Acetylcysteine affects the reaction [[manganese chloride results in increased abundance of the compound] which results in decreased cellular metabolic process], in Bronchi, Epithelial Cells, Cell Line, Transformed (PMID 38503349)
- [Lead co-treated with Cadmium co-treated with Mercury co-treated with Copper co-treated with Zinc co-treated with the compound co-treated with Chromium co-treated with Nickel] results in decreased cellular metabolic process, in Hepatocytes, Cell Line (PMID 29115570)
- Luteolin inhibits the reaction [[Lead co-treated with Cadmium co-treated with Mercury co-treated with Copper co-treated with Zinc co-treated with the compound co-treated with Chromium co-treated with Nickel] results in decreased cellular metabolic process], in Hepatocytes, Cell Line (PMID 29115570)
- [manganese chloride results in increased abundance of the compound] inhibits the reaction [Aldosterone results in decreased cellular metabolic process], in Liver, Cell Line, Tumor (PMID 29957541)
- [manganese chloride results in increased abundance of the compound] which results in decreased cellular metabolic process, in A549 Cells (PMID 38503349)
- [manganese chloride results in increased abundance of the compound] which results in decreased cellular metabolic process, in Bronchi, Epithelial Cells, Cell Line, Transformed (PMID 38503349)
- MIR221 inhibits the reaction [[manganese chloride results in increased abundance of the compound] which results in decreased cellular metabolic process], in Bronchi, Epithelial Cells, Cell Line, Transformed (PMID 38503349)
- LRRK2 mutant form promotes the reaction [[the compound co-treated with SLC6A3 protein] results in increased cellular response to toxic substance], in HEK293 Cells (PMID 23628791)
- LRRK2 mutant form promotes the reaction [the compound results in increased cellular response to toxic substance], in HEK293 Cells (PMID 23628791)
- [the compound co-treated with SLC6A3 protein] results in increased cellular response to toxic substance, in HEK293 Cells (PMID 23628791)
- the compound promotes the reaction [[Dopamine co-treated with SLC6A3 protein] results in increased cellular response to toxic substance], in HEK293 Cells (PMID 23628791)
- the compound promotes the reaction [LRRK2 mutant form promotes the reaction [[Dopamine co-treated with SLC6A3 protein] results in increased cellular response to toxic substance]], in HEK293 Cells (PMID 23628791)
- the compound results in increased cellular response to toxic substance, in HEK293 Cells (PMID 23628791)
- the compound affects cholesterol homeostasis, in Serum (PMID 25867198)
- the compound affects cognition, in Brain (PMID 26209874)
- the compound results in decreased cognition, in Brain (PMID 16393669, 20549838, 20936744)
- the compound results in increased cognition (PMID 27448389)
- the compound results in increased cytokine production involved in inflammatory response, in Blood (PMID 34014775)
- [manganese chloride results in increased abundance of the compound] which affects fatty acid metabolic process, in Cell Line, Tumor (PMID 30715528)
- [[manganese chloride results in increased abundance of the compound] which affects fatty acid metabolic process] which results in increased positive regulation of cell death, in Cell Line, Tumor (PMID 30715528)
- Citalopram inhibits the reaction [the compound results in increased filopodium assembly], in Blood Platelets (PMID 30592962)
- the compound results in increased filopodium assembly, in Blood Platelets (PMID 30592962)
- [[manganese chloride results in increased abundance of the compound] which affects mitotic cell cycle process] which results in decreased G0 to G1 transition, in Bronchi, Epithelial Cells, Cell Line, Transformed (PMID 38503349)
- [[manganese chloride results in increased abundance of the compound] which affects mitotic cell cycle process] which results in increased G2/M transition of mitotic cell cycle, in Bronchi, Epithelial Cells, Cell Line, Transformed (PMID 38503349)
- MIR221 inhibits the reaction [[[manganese chloride results in increased abundance of the compound] which affects mitotic cell cycle process] which results in increased G2/M transition of mitotic cell cycle], in Bronchi, Epithelial Cells, Cell Line, Transformed (PMID 38503349)
- the compound affects globus pallidus development, in Globus Pallidus (PMID 27466214)
- [Metals results in increased abundance of the compound] which affects host-mediated regulation of intestinal microbiota composition, in Feces (PMID 35037767)
- [[Metals results in increased abundance of the compound] which affects immunoglobulin production involved in immunoglobulin-mediated immune response] which results in decreased IgE immunoglobulin complex, circulating, in Serum (PMID 30643099)
- the compound affects insulin metabolic process, in Serum (PMID 25867198)
- the compound results in increased lamellipodium morphogenesis, in Blood Platelets (PMID 30592962)
- the compound results in decreased learning, in Brain (PMID 20855239, 20936744, 20943219)
- [Environmental Pollutants results in decreased manganese ion homeostasis] which results in increased abundance of the compound, in Blood (PMID 27592743)
- [N-Formylmethionine Leucyl-Phenylalanine results in increased manganese ion transmembrane transport] which results in increased uptake of the compound, in Neutrophils, Cells, Cultured (PMID 8549643)
- nickel chloride inhibits the reaction [[N-Formylmethionine Leucyl-Phenylalanine results in increased manganese ion transmembrane transport] which results in increased uptake of the compound], in Neutrophils, Cells, Cultured (PMID 8549643)
- [SLC39A14 protein results in increased manganese ion transmembrane transport] which results in increased import of and results in increased secretion of the compound, in Liver, Hepatocytes (PMID 28860195)
- tolfenamic acid inhibits the reaction [[N-Formylmethionine Leucyl-Phenylalanine results in increased manganese ion transmembrane transport] which results in increased uptake of the compound], in Neutrophils, Cells, Cultured (PMID 8549643)
- the compound results in increased memory, in Brain (PMID 26209874)
- [Lead co-treated with Cadmium co-treated with Mercury co-treated with Copper co-treated with Zinc co-treated with the compound co-treated with Chromium co-treated with Nickel] results in increased mitochondrial depolarization, in Hepatocytes, Cell Line, Mitochondria (PMID 29115570)
- Luteolin affects the reaction [[Lead co-treated with Cadmium co-treated with Mercury co-treated with Copper co-treated with Zinc co-treated with the compound co-treated with Chromium co-treated with Nickel] results in increased mitochondrial depolarization], in Hepatocytes, Cell Line, Mitochondria (PMID 29115570)
- [manganese chloride results in increased abundance of the compound] which affects mitotic cell cycle process, in Bronchi, Epithelial Cells, Cell Line, Transformed (PMID 38503349)
- [[manganese chloride results in increased abundance of the compound] which affects mitotic cell cycle process] which results in increased mitotic S phase, in Bronchi, Epithelial Cells, Cell Line, Transformed (PMID 38503349)
- [Cadmium affects monoatomic cation transport] which results in increased uptake of the compound, in Breast, Epithelial Cells, Cell Line (PMID 32080757)
- [Cadmium affects monoatomic cation transport] which results in increased uptake of the compound, in Pancreas, Epithelial Cells, Cell Line (PMID 32080757)
- TRPM7 protein affects the reaction [[Cadmium affects monoatomic cation transport] which results in increased uptake of the compound], in Breast, Epithelial Cells, Cell Line (PMID 32080757)
- TRPM7 protein affects the reaction [[Cadmium affects monoatomic cation transport] which results in increased uptake of the compound], in Pancreas, Epithelial Cells, Cell Line (PMID 32080757)
- the compound affects motor behavior, in Body Regions (PMID 34896555)
- the compound results in decreased motor behavior (PMID 26968381)
- the compound results in decreased motor behavior, in Brain (PMID 26381693)
- the compound results in increased motor behavior, in Brain (PMID 26209874)
- ATP13A2 protein inhibits the reaction [the compound results in increased neuron death], in Cerebral Cortex, Neurons, Cells, Cultured (PMID 25461191)
- [manganese chloride results in increased abundance of the compound] which affects neurotransmitter metabolic process, in Cell Line, Tumor (PMID 30715528)
- the compound results in decreased olfactory bulb development, in Olfactory Bulb (PMID 26765332)
- [[manganese chloride results in increased abundance of the compound] co-treated with [Copper Sulfate results in increased abundance of Copper]] results in increased platelet activation, in Blood Platelets (PMID 30537864)
- [[[manganese chloride results in increased abundance of the compound] co-treated with [Copper Sulfate results in increased abundance of Copper]] results in increased platelet activation] which results in increased pseudopodium, in Blood Platelets (PMID 30537864)
- [manganese chloride results in increased abundance of the compound] which results in increased platelet activation, in Blood Platelets (PMID 30537864)
- [[manganese chloride results in increased abundance of the compound] which results in increased platelet activation] which results in increased pseudopodium, in Blood Platelets (PMID 30537864)
- [the compound co-treated with Mercury co-treated with Copper] results in increased platelet activation, in Blood Platelets (PMID 30537864)
- [[Mercuric Chloride results in increased abundance of Mercury] co-treated with [manganese chloride results in increased abundance of the compound]] results in increased platelet activation, in Blood Platelets (PMID 30537864)
- [[[Mercuric Chloride results in increased abundance of Mercury] co-treated with [manganese chloride results in increased abundance of the compound]] results in increased platelet activation] which results in increased pseudopodium, in Blood Platelets (PMID 30537864)
- [[Mercuric Chloride results in increased abundance of Mercury] co-treated with [manganese chloride results in increased abundance of the compound]] results in increased platelet aggregation, in Blood Platelets (PMID 30537864)
- [Metals results in increased abundance of the compound] which results in decreased platelet formation, in Blood Platelets (PMID 31991237)
- the compound results in increased positive regulation of hydrogen peroxide biosynthetic process, in Cell Line, Tumor, Mitochondria (PMID 27701121)
- SNCA protein inhibits the reaction [the compound results in increased positive regulation of neuron apoptotic process], in Mesencephalon, Dopaminergic Neurons, Cell Line (PMID 25416158)
- the compound results in increased positive regulation of nitric oxide biosynthetic process, in Induced Pluripotent Stem Cells (PMID 28962525)
- rasagiline inhibits the reaction [the compound results in increased positive regulation of nitric oxide biosynthetic process], in Induced Pluripotent Stem Cells (PMID 28962525)
- the compound results in increased positive regulation of reactive oxygen species biosynthetic process, in Induced Pluripotent Stem Cells (PMID 28962525)
- rasagiline inhibits the reaction [the compound results in increased positive regulation of reactive oxygen species biosynthetic process], in Induced Pluripotent Stem Cells (PMID 28962525)
- LRRK2 mutant form affects the reaction [[the compound co-treated with SLC6A3 protein] results in increased protein phosphorylation], in HEK293 Cells (PMID 23628791)
- [the compound co-treated with SLC6A3 protein] results in increased protein phosphorylation, in HEK293 Cells (PMID 23628791)
- [manganese chloride results in increased abundance of the compound] which affects reactive oxygen species metabolic process, in Astrocytes, Cell Line (PMID 34310962)
- [[manganese chloride results in increased abundance of the compound] which affects reactive oxygen species metabolic process] which results in increased abundance of Reactive Oxygen Species, in Astrocytes, Cell Line (PMID 34310962)
- [manganese chloride results in increased abundance of the compound] which results in increased reactive oxygen species metabolic process, in Bronchi, Epithelial Cells, Cell Line, Transformed, Intracellular Space (PMID 38503349)
- the compound affects regulation of blood pressure, in Blood (PMID 21878420)
- [manganese chloride results in increased abundance of the compound] which affects regulation of cellular amino acid metabolic process, in Cell Line, Tumor (PMID 30715528)
- [manganese chloride results in increased abundance of the compound] which affects regulation of mitochondrial membrane potential, in Bronchi, Epithelial Cells, Cell Line, Transformed, Mitochondria (PMID 38503349)
- NTF3 protein inhibits the reaction [[manganese chloride results in increased abundance of the compound] which affects regulation of mitochondrial membrane potential], in Cerebral Cortex, Neurons, Cells, Cultured, Mitochondrial Membranes (PMID 31676349)
- [Lead co-treated with Cadmium co-treated with Mercury co-treated with Copper co-treated with Zinc co-treated with the compound co-treated with Chromium co-treated with Nickel] results in increased release of cytochrome c from mitochondria, in Hepatocytes, Cell Line, Mitochondria (PMID 29115570)
- Luteolin affects the reaction [[Lead co-treated with Cadmium co-treated with Mercury co-treated with Copper co-treated with Zinc co-treated with the compound co-treated with Chromium co-treated with Nickel] results in increased release of cytochrome c from mitochondria], in Hepatocytes, Cell Line, Mitochondria (PMID 29115570)
- the compound results in decreased response to odorant, in Olfactory Bulb (PMID 26765332)
- LRRK2 mutant form promotes the reaction [[the compound co-treated with SLC6A3 protein] results in increased response to oxidative stress], in HEK293 Cells (PMID 23628791)
- [the compound co-treated with SLC6A3 protein] results in increased response to oxidative stress, in HEK293 Cells (PMID 23628791)
- the compound results in decreased sensory perception of smell, in Olfactory Bulb (PMID 26765332)
- the compound affects social behavior, in Brain (PMID 28569757)
- the compound results in decreased social behavior, in Brain (PMID 29847083)
- the compound results in increased substrate-dependent cell migration, in Blood Platelets (PMID 30592962)

Compound: Manganese (MeSH D008345)
